Curated chemical-gene interactions, Comparative Toxicogenomics Database
Organism: Cavia porcellus

The compound results in increased expression of protein:
- ATP1A1, ATP1A2, ATP1A3 (PMID 21114982)
- TNF (PMID 16204619)

The compound results in increased expression of mRNA:
- IL1B, PTGS2, TNF (PMID 21114982)

Compound: Lipopolysaccharides (MeSH D008070)
